FPGS (Homo sapiens): relations recorded in Comparative Toxicogenomics Database
This database curates links between chemicals and genes. Its gene-to-gene pairs are inferred by rule, often only because both genes are linked to the same chemical, so the cited papers may not show a direct effect.

FPGS catalyses a step that follows the step catalysed by ABCC1 [PMID 20072153, 25013492, 27297967]; ABCC2 [PMID 15864128, 20072153, 25013492]; ABCC4 [PMID 20072153, 21483698, 25013492]; ABCG2 [PMID 17032904, 18829547, 19232821, 20072153, 21971989, 25013492]; SLC19A1 [PMID 1409616, 7852378, 8662720, 10347183, 10777604, 11375437 and 4 more]; SLC22A6 [PMID 16098483, 20072153, 25013492, 27377006, 28890383]; SLC22A7 [PMID 12065749, 15901346, 20072153, 25013492]; SLC22A8 [PMID 16098483, 20072153, 25013492, 27377006, 28890383, 35019195]; SLC46A1 [PMID 20072153, 21879757, 25013492]; SLCO1A2 [PMID 16702441, 20072153, 25013492].
FPGS controls consumption of methotrexate [PMID 20072153, 25013492].
FPGS is affected by 5-aza-2'-deoxycytidine [PMID 11509559]; 7-Hydroxymethotrexate [PMID 19426680]; Copper [PMID 31162603]; acrolein [PMID 32699268]; alpha-pinene [PMID 32699268]; antimycin A [PMID 33512557]; benzo[a]pyrene [PMID 27901495]; chelator [PMID 31162603]; doxorubicin [PMID 29803840]; folic acid [PMID 17311948, 18623116]; ivermectin [PMID 32959892]; ozone [PMID 32699268]; paracetamol [PMID 25704631, 33387578]; picoxystrobin [PMID 33512557]; testosterone [PMID 33359661]; urethane [PMID 28818685]; volatile organic compound [PMID 32699268]; vorinostat [PMID 20072153].